PROS1
Organism: Homo sapiens
Identifier: P07225
Protein name: Vitamin K-dependent protein S

Regulation collected from pathway and interaction resources:
1. F2 (Prothrombin) activates PROS1 [HPRD, Wang; PMID 12490286]
2. GGCX (Vitamin K-dependent gamma-carboxylase) activates PROS1 [SIGNOR; PMID 28125048]
3. HNF4A (Hepatocyte nuclear factor 4-alpha) acts on PROS1 [SPIKE; PMID 18163890]
4. SP1 (Transcription factor Sp1) activates PROS1 [SPIKE; PMID 16672217]
5. TYRO3 (Tyrosine-protein kinase receptor TYRO3) acts on PROS1 [HPRD, KEGG, PhosphoPoint; PMID 8641360]
6. Signalling regulators without a cited paper, each inhibits PROS1: A2M, SERPINA5 [Wang]
7. Signalling regulators without a cited paper, each activates PROS1: CRYBB2, EPO, F2R [Wang]
8. FOXM1 (Forkhead box protein M1) induces transcription of PROS1 [ExTRI, GEREDB, NTNU.Curated; PMID 14652633]
9. HNF1A (Hepatocyte nuclear factor 1-alpha) induces transcription of PROS1 [ExTRI, NTNU.Curated; PMID 17061980]
10. HNF4A (Hepatocyte nuclear factor 4-alpha) induces transcription of PROS1 [ExTRI, PAZAR, TFe, DoRothEA confidence A; PMID 17061980]
11. PGR (Progesterone receptor) induces transcription of PROS1 [HTRI, HTRIdb, DoRothEA confidence D; PMID 17958742]
12. STAT1 (Signal transducer and activator of transcription 1-alpha/beta) regulates transcription of PROS1 [ORegAnno, PAZAR, DoRothEA confidence A; PMID 22951020]
13. STAT3 (Signal transducer and activator of transcription 3) induces transcription of PROS1 [ExTRI, HOCOMOCO, NTNU.Curated, TRRUST, DoRothEA confidence C; PMID 16840717]
14. hsa-miR-494-3p targets the mRNA of PROS1 [miRTarBase; PMID 23789915]
15. Binding partners, no direction known: C4BPA [HINT, HPRD; PMID 10744423, 1534488, 1833851]; C4BPB [HINT, HPRD; PMID 33961781, 9628846, 12492479]; F10 [HINT, HPRD; PMID 12490286, 8146182]

Intercellular roles and location: extracellular, intracellular, secreted
SIGNOR pathways: Vitamin-K cycle